Trim2 (tripartite motif-containing 2)
Mus musculus, UbiBrowser, known E3 ligase substrates

E3 family: RING

Substrates (1):
- Nefl (neurofilament, light polypeptide): PMID 22199232
